Pathway figure: Individual and Collective Contributions of Chaperoning and Degradation to Protein Homeostasis in E. coli
Paper: Individual and Collective Contributions of Chaperoning and Degradation to Protein Homeostasis in E. coli. Younhee Cho, et al. Cell Rep. ;11(2):321-333. PMC4401642, F7

Caption: (A) Summary diagram for m-EcDHFR, laid out as in . The sizes of the colored circles indicate the concentrations of the unfolded (U), native (N), misfolded (M), and aggregated (A) states. The radii of the circles are proportional to the cube roots of the concentrations. Cube roots are used to enable the lowest and highest concentrations to be shown on the same diagram. The circles for “Synthesis” and “Degradation” represent the total concentration of protein synthesized and degraded over the 2 h time course of the simulation. The numerical values of each concentration are written below the circles. Blue text: best-fit biophysical parameters from the fit of FoldEco to the data. Red numbers: percentages of misfolded protein molecules that aggregate, engage the KJE recovery pathway, or engage the Lon degradation pathway. Black italic numbers: percentages of degraded protein taken from the unfolded or misfolded states. (B) As in (A), but for m-MmCRABP1. (C) As in (A) but for m-RA114. Note that qualitative descriptors are used for the biophysical processes in (B) and (C). See also .
